# 5-aminoimidazole ribonucleotide biosynthesis II (PWY-6122)

Organism: Pseudomonas aeruginosa PAO1
Source: PAMDB

## Proteins
Phosphoribosylglycinamide formyltransferase (purN, PA0944); Phosphoribosylglycinamide formyltransferase 2 (purT, PA3751); Phosphoribosylamine--glycine ligase (purD, PA4855); Phosphoribosylformylglycinamidine cyclo-ligase (purM, PA0945); Amidophosphoribosyltransferase (purF, PA3108); Phosphoribosylformylglycinamidine synthase (purL, PA3763)

## Metabolites
Hydrogen ion; ADP; ATP; Water; phosphate; diphosphate; formate; Glycine; L-glutamate; L-Glutamine; 5-phospho-β-D-ribosylamine; N1-(5-phospho-β-D-ribosyl)glycinamide; 5-phospho-α-D-ribose 1-diphosphate; N2-formyl-N1-(5-phospho-β-D-ribosyl)glycinamide; 2-(formamido)-N1-(5-phospho-β-D-ribosyl)acetamidine; 5-amino-1-(5-phospho-β-D-ribosyl)imidazole